L-cysteine biosynthesis I

Organism: Escherichia coli K-12 MG1655
Source: EcoCyc 27.1

Steps:
1. L-serine + acetyl-CoA => O-acetyl-L-serine + coenzyme A (EC 2.3.1.30; SERINE-O-ACETTRAN-RXN)
   enzyme: serine acetyltransferase, encoded by cysE (b3607); inhibited by L-serine, L-alanine, glycine (competitive), L-cysteine (competitive); Km acetyl-CoA 560 µM, L-serine 110 µM, O-acetyl-L-serine 7150 µM, coenzyme A 80 µM, acetyl-CoA 200 µM, L-serine 1170 µM; kcat acetyl-CoA 0.068 /s; evidence: experimental, PMID 5332668. Note: Alternative Km values for this reaction include 0.56 mM for serine, and 0.11 mM for acetyl-CoA [PMID 5332668].  This reaction is reversible in vitro [PMID 12627979].
2. O-acetyl-L-serine + hydrogen sulfide => H+ + L-cysteine + acetate (EC 2.5.1.47; ACSERLY-RXN)
   enzyme: O-acetylserine sulfhydrylase, encoded by cysK (b2414); cofactors: pyridoxal 5'-phosphate; Km O-acetyl-L-serine 4800 µM, hydrogen sulfide 6 µM; evidence: experimental, PMID 8663055, 6374031, 10993149, 12640465. Note: Note that the kinetic values listed below are for free O-acetylserine sulfhydrylase A. O-acetylserine sulfhydrylase complexed with serine acetyltransferase (SAT) has a Km for O-acetyl-L-serine of 27 mM and for sulfide of 13 µM. The pH optimum of the enzyme in complex with SAT is shifted towards a more alkaline pH [PMID 10993149].   Nucleophiles that can substitute for sulfide in the β-substitution reaction were determined in [PMID 12640465].  The enzyme described in [PMID 5332668] was purified from E. coli B.
   enzyme: O-acetylserine sulfhydrylase, encoded by cysM (b2421); cofactors: pyridoxal 5'-phosphate; Km O-acetyl-L-serine 1300 µM; kcat O-acetyl-L-serine 24 /s; evidence: experimental, PMID 16546401, 8663055, 17894825, 29379050. Note: The reaction follows a ping-pong bi bi mechanism [PMID 16546401].

Genes (3): cysE, cysK, cysM

Identifier: CYSTSYN-PWY
Pathway class: Cysteine Biosynthesis
Part of: superpathway of sulfate assimilation and cysteine biosynthesis
Linked pathways: hydrogen sulfide -> assimilatory sulfate reduction I; L-serine -> serine/threonine:Na+ symporter
Evidence: experimental

Summary:
The pathway of cysteine biosynthesis is a two-step conversion starting from L-serine and yielding L-cysteine.

This pathway is regulated at the genetic level in its second step, wtih both cysteine synthase isozymes being under the positive control of the cysteine-responsive transcription factor CysB. It is also subject to very strong feedback inhibition of its first step by the final pathway product, cysteine.

Although two cysteine synthase isozymes exist, only cysteine synthase A (CysK) forms a complex with serine acetyltransferase. CysK is also the only one of the two cysteine synthases that is required for cell viability on cysteine-free medium.

Both steps in this pathway are reversible. Based on genetic and proteomic data, it appears that the cysteine synthases may actually act as a sulfur scavenging system during sulfur starvation, stripping sulfur off of L-cysteine, generating any number of variant amino acids in the process.
